PTPN6-TYK2 complex
Homo sapiens, CORUM

TYK2 and HCP (PTPN6) form a complex hematopoietic cell lines, indicating that HCP (PTPN6) regulates tyrosine phosphorylation of the TYK2 kinase (PMID: 7629131).

Functions: regulation of cytokine-mediated signaling pathway; regulation of interferon-alpha production; regulation of receptor signaling pathway via JAK-STAT
Cell line: Molt-16 cells; KG1A cells
Purification: anti bait coimmunoprecipitation
Reference: PMID 7629131

Subunits (2):
- PTPN6 (protein tyrosine phosphatase non-receptor type 6): Tyrosine-protein phosphatase non-receptor type 6
- TYK2 (tyrosine kinase 2): Non-receptor tyrosine-protein kinase TYK2
